Organism: Mus musculus
Source: PhosphoSitePlus regulatory sites

Modified sites with a known effect (5):
- T110 phosphorylation: KEPMAEVtPPPVRNI | function: protein conformation | process: transcription, altered | PMID 28049756
- S119 phosphorylation: PPVRNINsPPPGDQT | function: activity, induced; protein conformation | process: transcription, altered; transcription, inhibited | PMID 24564673; 28049756
- S231 phosphorylation: ANLLPSTsSSPGPAS | process: transcription, altered | PMID 28049756
- S233 phosphorylation: LLPSTSSsPGPASKQ | function: protein conformation | process: transcription, altered | PMID 28049756
- S251 phosphorylation: EGSQDKTsPTKEQSE | process: transcription, altered | PMID 28049756

Protein: Drgx (dorsal root ganglia homeobox)
Protein type: DNA-binding
UniProt: Q8BYH0
